Lactic Acid
organism not stated, Comparative Toxicogenomics Database, MeSH D019344

Interactions in context:
- [GLO1 protein results in increased metabolism of Pyruvaldehyde] which results in increased abundance of Lactic Acid (PMID 23954466)
- [NFE2L2 protein results in increased metabolism of Pyruvaldehyde] which results in increased abundance of Lactic Acid (PMID 23954466)
- SLC16A1 protein results in increased transport of Lactic Acid (PMID 16105239)
